Type: synthetic organic

Targets:
- bromodomain containing 2 [BRD2] (inhibitor, inhibition; pKd 8.6; human; PMID 34260229)
- bromodomain containing 2 [BRD2] (inhibitor, inhibition; pKd 5.0; human; PMID 34260229)
- bromodomain containing 4 [BRD4] (inhibitor, inhibition; pKd 5.5; human; PMID 34260229)
- bromodomain containing 4 [BRD4] (inhibitor, inhibition; pKd 9.0; human; PMID 34260229)
- bromodomain testis associated [BRDT] (inhibitor, inhibition; pKd 8.8; human; PMID 34260229)
- bromodomain testis associated [BRDT] (inhibitor, inhibition; pKd 4.8; human; PMID 34260229)

Ligand: GSK852